Uvrag (MGI:MGI:1925860)
Organism: Mus musculus
Type: Gene Ontology causal activity model

Annotated activities:
- Uvrag has SH3 domain binding; input Sh3glb1 [PMID 17891140]
- Uvrag has SNARE binding [PMID 24550300]
- Uvrag acts causally upstream of or within symbiont entry into host cell [PMID 24550300]
- Uvrag acts causally upstream of or within SNARE complex assembly [PMID 24550300]
- Uvrag has protein binding; input Sh3glb1 [PMID 17891140]
- Uvrag has protein binding [PMID 24550300]
- Uvrag has protein binding; input Becn1 [PMID 27994061]
- Uvrag has protein binding; input Slamf1 [PMID 22493499]
Other statements:
- Uvrag (located in phagocytic vesicle) [PMID 22493499]
- Uvrag (part of protein-containing complex) [PMID 17891140]